# MFS transporter, SP family, ERD6-like sugar transporter
KEGG ortholog K03444
Symbol: ERD6, ESL1

Functional classification:
* KEGG Orthology (KO) > Brite Hierarchies > Protein families: signaling and cellular processes > Transporters
* Transporters > Major facilitator superfamily (MFS) > Sugar transporters > Sugar porter (SP) family

Genes in model organisms:
* Arabidopsis thaliana (thale cress): AT1G08890, AT1G08900, ESL1, ERD6, AT1G19450, AT1G54730, ERDL6, AT2G48020, AT3G05150, AT3G05160, AT3G05165, AT3G05400, AT5G18840, SFP1, SFP2
* Oryza sativa japonica (Japanese rice): 4332901, 4339644, 4339710, 9266436

Cross-references:
* GO: 0005351 0015145
* TC: 2.A.1.1.97 2.A.1.1.98

References:
* Yamada K et al. Functional analysis of an Arabidopsis thaliana abiotic stress-inducible facilitated diffusion transporter for monosaccharides. J Biol Chem 285:1138-46 (2010) doi:10.1074/jbc.M109.054288
* Poschet G et al. A novel Arabidopsis vacuolar glucose exporter is involved in cellular sugar homeostasis and affects the composition of seed storage compounds. Plant Physiol 157:1664-76 (2011) doi:10.1104/pp.111.186825
